Defective MUTYH substrate processing

Organism: Homo sapiens
Source: Reactome R-HSA-9608290

MUTYH disease variants underlying the MUTYH-associated polyposis (MAP), also known as familial adenomatous polyposis 2 (FAP2), show impaired catalytic activity with respect to cleaving adenine mispaired with 8-oxoguanine (OGUA:Ade, also known as 8-oxoG:A). For some of the mutants, defective substrate processing is further aggravated by reduced substrate binding. MUTYH alpha-3 isoform (MUTYH-3) mutants and MUTYH gamma-3 isoform (MUTYH-6) mutants with experimentally demonstrated deficiency in catalytic activity include missense mutants MUTYH-3 Y165C (MUTYH-6 Y151C), MUTYH-3 R171W, MUTYH-3 R227W, MUTYH-3 R231H, MUTYH-3 R231L, MUTYH-3 V232F, MUTYH-3 R260Q, MUTYH-3 G272E, MUTYH-3 P281L, MUTYH-3 P391L (MUTYH-6 P377L), MUTYH-3 Q324H, MUTYH-3 Q324R,, MUTYH-3 A359V, MUTYH-3 G382D (MUTYH-6 G368D), MUTYH-3 A459D, MUTYH-6 R154H, MUTYH-6 I195V, MUTYH-6 M255V and MUTYH-3 L360P, in-frame indel mutants MUTYH-3 W138_M139insIW (also known as MUTYH 137insIW) and MUTYH-3 E466del (MUTYH-6 E452del), nonsense mutants MUTYH-3 Y90*, MUTYH-3 Q377*, and MUTYH-3 E466*, and frameshift mutant MUTYH-3 A368fs26* (commonly known as MUTYH 1103delC) (Jones et al. 2002, Chmiel et al. 2003, Wooden et al. 2004, Parker et al. 2005, Bai et al. 2005, Alhopuro et al. 2005, Bai et al. 2007, Ali et al. 2008, Yanaru-Fujisawa et al. 2008, Kundu et al. 2009, Forsbring et al. 2009, Molatore et al. 2010, D'Agostino et al. 2010, Goto et al. 2010, Raetz et al. 2012, Shinmura et al. 2012).
References, PMID: 15987719, 22926731, 17081686, 23322991, 16134146, 19443904, 19953527, 18534194, 20418187, 18422726, 12393807, 19836313, 12628248, 15036665, 15673720, 20848659

Part of: Defective Base Excision Repair Associated with MUTYH

Steps:

Step 1: Defective MUTYH mutants do not cleave adenine mispaired with 8-oxoguanine
Failed reaction: it does not take place, and no products form. Normal inputs: MUTYH LOF mutants:(8oxoG:Ade)-dsDNA
Location: nucleoplasm
MUTYH alpha-3 isoform (MUTYH-3) mutants MUTYH-3 Y165C and MUTYH-3 G382D have impaired ability to cleave adenine mispaired with 8-oxoguanine (OGUA:Ade, also known as 8-oxoG:A), and also show a reduced binding to the OGUA:Ade substrate (Jones et al. 2002, Chmiel et al. 2003, Wooden et al. 2004, Parker et al. 2005, Ali et al. 2008, Molatore et al. 2010, D'Agostino et al. 2010, Raetz et al. 2012). Impairment of catalytic activity was confirmed for the corresponding MUTYH gamma-3 isoform (MUTYH-6) mutants, MUTYH-6 Y151C and MUTYH-6 G368D (Gotto et al. 2010). Residues Y165 and G382 are conserved in mutY of Escherichia coli (Y82 and G253). Introduction of Y82C and G253D mutations into E. coli mutY significantly reduces the catalytic activity of bacterial mutY towards the OGUA:Ade substrate (Al-Tassan et al. 2002, Chmiel et al. 2003). MUTYH-3 Y165C and MUTYH-3 G382D are the two most common MUTYH mutations in patients of European origin affected by MUTYH-associated polyposis (MAP), also known as familial adenomatous polyposis 2 (FAP2) (Sieber et al. 2003, Sampson et al. 2003).
MUTYH-3 Q324H was reported as the most prevalent mutant in Japanese MAP patients (Yanaru-Fujisawa et al. 2008), and results in partial impairment of MUTYH DNA glycosylase activity (Ali et al. 2008). Q324H is a common polymorphism in some populations (Sampson et al. 2003, Raetz et al. 2012) but is associated with reduced catalytic activity of MUTYH and predisposition to cancer (Raetz et al. 2012).
MUTYH mutant MUTYH-3 R227W is unable to bind and process the OGUA:Ade substrate, while the MUTYH-3 V232F mutant shows severely reduced binding and catalytic activity towards OGUA:Ade. Neither MUTYH-3 R227W nor MUTYH-3 V232F can complement the mutY deficient E. coli cells (Bai et al. 2005). Mutation R231L lies in the same region and MUTYH-3 R231L mutants also show impaired binding to OGUA:Ade and no glycosylase activity. As expected, MUTYH-3 R231L was unable to complement E. coli mutY mutants (Bai et al. 2007). MUTYH-3 R231H mutant, defective in DNA binding and glycosylase activity, was reported in both adenomatous polyposis (Ali et al. 2008) and lung squamous cell carcinoma.
MUTYH-3 A459D mutant shows significantly reduced repair of OGUA:Ade mismatch and cannot complement the defective mutY in E. coli (Alhopuro et al. 2005).
Mutants MUTYH-3 G272E and MUTYH-3 A359V, reported in Japanese patients with adenomatous polyposis and wild-type APC gene, have impaired DNA glycosylase activity, based on studies with mouse Mutyh proteins carrying synonymous mutations. Affected residues, G272 and A359, are conserved in prokaryotic mutY and mouse Mutyh (Yanaru-Fujisawa et al. 2008). MUTYH-3 A359S mutant was reported in medulloblastoma (Pugh et al. 2012). This mutant has not been functionally tested, but is predicted to be pathogenic and is annotated as a candidate LOF mutant.
Mutants MUTYH-3 R260Q and MUTYH-3 P281L show impaired DNA binding and glycosylase activity, with MUTYH-3 P281L being more severely affected (Ali et al. 2008). In addition to adenomatous polyposis, MUTYH-3 R260Q was reported in stomach cancer and primary sclerosing cholangitis, a risk factor for development of cholangiocarcinoma (Forsbring et al. 2009). MUTYH-3 R260W mutant was detected in melanoma, skin squamous cell carcinoma, and chondrosarcoma (Tarpey et al. 2013, Pickering et al. 2014, Li et al. 2015). R260W substitution is predicted to be pathogenic, but has not been functionally tested, and therefore MUTYH-3 R260W was annotated as a candidate LOF mutant.
Mutants MUTYH-3 P391L and MUTYH-3 Q324R show reduced DNA glycosylase activity. While MUTYH-3 Q324R is able to complement E. coli mutY mutants, MUTYH-3 P391L is not (Kundu et al. 2009). MUTYH-6 P377L, a gamma-3 isoform mutant corresponding to MUTYH-3 P391L, is also not functional (Goto et al. 2010, Shinmura et al. 2012).
Loss-of-function of MAP-associated MUTYH mutants MUTYH-3 R171W, MUTYH-3 W138_M139insIW (also known as MUTYH 137insIW) and MUTYH-3 E466del was confirmed by expression of recombinant human proteins in Mutyh knockout mouse cells and measuring accumulation of OGUA in the genome and hypersensitivity to oxidative stress (Molatore et al. 2010), as well as by in vitro evaluation of their catalytic activity using the surface plasmon resonance technology (D'Agostino et al. 2010). Loss-of-function was also confirmed for MUTYH-6 E452del mutant, which corresponds to MUTYH-3 E466del (Goto et al. 2010).
Frameshift mutations in MUTYH, which result in MUTYH protein truncation, also occur in MAP patients. The nonsense mutants MUTYH-3 Y90*, MUTYH-3 Q377* and MUTYH-3 E466*, and frameshift mutant MUTYH-3 A368fs26* (commonly known as MUTYH 1103delC) are neither able to bind target DNA nor excise adenine mispaired with OGUA (Ali et al. 2008).
Impaired catalytic activity was shown for MUTYH gamma-3 isoform mutants MUTYH-6 I195V, MUTYH-6 M255V, MUTYH-6 R154H and MUTYH-3 L360P, but the corresponding alpha-3 isoform mutants have not been tested (Goto et al. 2010, Shinmura et al. 2012). A MUTYH missense mutation corresponding to R154H was reported in pancreatic ductal adenocarcinoma (Witkiewicz et al. 2015).
Where:
  MUTYH LOF mutants:(8oxoG:Ade)-dsDNA = complex of MUTYH LOF mutants, (8oxoG:Ade)-dsDNA
  MUTYH LOF mutants = any of MUTYH-3 Y165C,MUTYH-6 Y151C, MUTYH-3 G382D,MUTYH-6 G368D, MUTYH-3 R227W, MUTYH-3 V232F, MUTYH-3 A459D, MUTYH-3 R231L, MUTYH-3 A359V, MUTYH-3 G272E, MUTYH-3 R231H, MUTYH-3 P281L, MUTYH-3 E466*, MUTYH-3 Q324H, MUTYH-3 Q377*, MUTYH-3 Y90*, MUTYH-3 R260Q, MUTYH-3 A368fs*26, MUTYH-3 Q324R, MUTYH-3 R171W, MUTYH-3 W138_M139insIW, MUTYH-6 I195V, MUTYH-6 M255V, MUTYH-6 R154H, MUTYH-6 L360P, MUTYH-3 P391L,MUTYH-6 P377L, MUTYH-3 E466del,MUTYH-6 E452del, MUTYH-3 A359S, MUTYH-3 R260W
  MUTYH-3 Y165C,MUTYH-6 Y151C = any of MUTYH-3 Y165C, MUTYH-6 Y151C
  MUTYH-3 G382D,MUTYH-6 G368D = any of MUTYH-3 G382D, MUTYH-6 G368D
  MUTYH-3 A368fs*26: with Replacement of residues 368 to 535 by ALGPKFCWCRGPTQVCWQDCGSSRP
  MUTYH-3 W138_M139insIW: with Replacement of residues 138 to 139 by WIWM
  MUTYH-3 P391L,MUTYH-6 P377L = any of MUTYH-3 P391L, MUTYH-6 P377L
  MUTYH-3 E466del,MUTYH-6 E452del = any of MUTYH-3 E466del, MUTYH-6 E452del
  MUTYH-3 E466del: with Deletion of residues 466 to 466
  MUTYH-6 E452del: with Deletion of residues 452 to 452
References, PMID: 15987719, 22820256, 22926731, 12853198, 23770606, 17081686, 23322991, 16134146, 19443904, 19953527, 18534194, 20418187, 18422726, 12393807, 11818965, 19836313, 12606733, 25855536, 12628248, 15036665, 15673720, 25303977, 20848659, 25589618

Members (1): MUTYH